Reaction: 5-Methylthio-D-ribose 1-phosphate + 7-Deazaadenine <-> Phosphate + 5'-Deoxy-5'-(methylthio)-7-deazaadenosine (SABIO-RK)

Homo sapiens: S-methyl-5'-thioadenosine phosphorylase (EC 2.4.2.28), MTAP (Q13126). Source: Purification and characterization of 5'-deoxy-5'-methylthioadenosine (MTA) phosphorylase from human liver (PMID 1903946).
  7-Deazaadenine + 5-Methylthio-D-ribose 1-phosphate => Phosphate + 5'-Deoxy-5'-(methylthio)-7-deazaadenosine; tissue liver; rate law Inhibition; pH 7, 37 °C; concentration(unknown compound) 4.444e-08 to 1.778e-07 M s^-1, concentration(5-Methylthio-D-ribose 1-phosphate) 0.0004 M, Ki(7-Deazaadenine) 0.0003 ± 5e-05 M